Organism: Escherichia coli (strain K12)

Sub-pathway: L-glutamate 5-semialdehyde from L-glutamate
Step 1 of 2: Glutamate 5-kinase, gene proB (b0242), UniProt P0A7B5, EC 2.7.2.11
  L-glutamate + ATP = L-glutamyl 5-phosphate + ADP [RHEA:14877] PMID:6319365
  Regulation: Interaction with gamma-glutamyl phosphate reductase (proA) seems necessary for kinase activity. Requires free Mg(2+). Inhibited by proline and ADP.
  Location: Cytoplasm
  Function: Catalyzes the transfer of a phosphate group to glutamate to form L-glutamate 5-phosphate.
  Evidence for the pathway: experimental (PMID:6319365)
Step 2 of 2: Gamma-glutamyl phosphate reductase, gene proA (b0243), UniProt P07004, EC 1.2.1.41
  L-glutamate 5-semialdehyde + phosphate + NADP(+) = L-glutamyl 5-phosphate + NADPH + H(+) [RHEA:19541] PMID:7034716, PMID:7035170
  Regulation: Inhibited by p-chloromercuribenzoate, copper and nickel ions.
  Location: Cytoplasm
  Function: Catalyzes the NADPH-dependent reduction of L-glutamate 5-phosphate into L-glutamate 5-semialdehyde and phosphate. The product spontaneously undergoes cyclization to form 1-pyrroline-5-carboxylate.
  Evidence for the pathway: experimental (PMID:7035170)

Sub-pathway: L-proline from L-glutamate 5-semialdehyde
Step 1 of 1: Pyrroline-5-carboxylate reductase, gene proC (b0386), UniProt P0A9L8, EC 1.5.1.2
  L-proline + NADP(+) = (S)-1-pyrroline-5-carboxylate + NADPH + 2 H(+) [RHEA:14109] PMID:12133, PMID:6296787
  L-proline + NAD(+) = (S)-1-pyrroline-5-carboxylate + NADH + 2 H(+) [RHEA:14105] PMID:12133, PMID:6296787
  Regulation: Inhibited by p-chloromercuribenzoate.
  Location: Cytoplasm
  Evidence for the pathway: experimental (PMID:12133, PMID:6296787)

Pathway: L-proline biosynthesis (amino-acid biosynthesis) in Escherichia coli (strain K12).
